# ATP:5-hydroxymethyldeoxycytidylate phosphotransferase
KEGG reaction R00140

[Equation]
2'-Deoxy-5-hydroxymethylcytidine-5'-diphosphate + ADP <=> 5-Hydroxymethyldeoxycytidylate + ATP

[Compounds]
* ATP (C00002, C10H16N5O13P3)
* ADP (C00008, C10H15N5O10P2)
* 5-Hydroxymethyldeoxycytidylate (C03997, C10H16N3O8P)
* 2'-Deoxy-5-hydroxymethylcytidine-5'-diphosphate (C11038, C10H17N3O11P2)

[Substrate-product pairs]
* ATP / ADP (RC00002)
* 5-Hydroxymethyldeoxycytidylate / 2'-Deoxy-5-hydroxymethylcytidine-5'-diphosphate (RC00002)

[Pathways]
* Pyrimidine metabolism (map00240)

[Enzymes]
* T2-induced deoxynucleotide kinase (EC 2.7.4.12)

[Orthologs]
* Straboviridae T-even-induced deoxynucleotide kinase (gp1, K19797)
